propane degradation II (MetaCyc pathway; reactions matched in BKMS-react)

1. propane + NADH + H+ + O2 = propan-2-ol + NAD+ + H2O
   enzyme: propane 2-monooxygenase (EC 1.14.13.227)
   note: natural substrates
   ids: MetaCyc RXN-17568; BRENDA BR51742
2. acetone + dioxygen + NADH + H+ = hydroxyacetone + NAD+ + H2O
   enzyme:  (EC 1.14.13.M31)
   note: natural substrates
   ids: MetaCyc RXN-17569
3. hydroxyacetone + dioxygen + NADPH + H+ = hydroxymethylene acetate + H2O + NADP+
   enzyme: no enzyme assigned
   note: natural substrates
   ids: MetaCyc RXN-17578
4. propan-2-ol + NAD+ = acetone + NADH
   enzyme:  (EC 1.1.1); alcohol dehydrogenase (EC 1.1.1.1) [Homo sapiens ADH1A, ADH1B, ADH1C, ADH6, ADH7, ADH5; Mus musculus Adh1, Adh7, Adh5; Saccharomyces cerevisiae S288C ADH1, ADH2, ADH3, ADH4, ADH5, SFA1; Escherichia coli K-12 yiaY, adhE, adhP, eutG, frmA; Arabidopsis thaliana ADH1, At1g22430, At1g22440, At1g32780, At1g64710, At4g22110, At5g24760, At5g42250, ADH2]; carbonyl reductase (NADPH) (EC 1.1.1.184) [Homo sapiens CBR1, CBR3, DHRS4; Mus musculus Cbr1, Cbr2, Cbr3, Dhrs4]; alcohol dehydrogenase (NADP+) (EC 1.1.1.2) [Homo sapiens AKR1A1, AKR7A3; Mus musculus Akr1a1; Saccharomyces cerevisiae S288C ADH6, ADH7, YPR1; Escherichia coli K-12 ahr, dkgA, dkgB, gpr, yahK, yeaE, yqhD]; methanol dehydrogenase (EC 1.1.1.244); cyclohexanol dehydrogenase (EC 1.1.1.245); 2-(R)-hydroxypropyl-CoM dehydrogenase (EC 1.1.1.268); 2-(S)-hydroxypropyl-CoM dehydrogenase (EC 1.1.1.269); 3-hydroxyacyl-CoA dehydrogenase (EC 1.1.1.35) [Homo sapiens EHHADH, HSD17B10, HADH; Mus musculus Ehhadh, Hsd17b10, Hadh; Escherichia coli K-12 fadB, fadJ; Arabidopsis thaliana AIM1, MFP2; Bacillus subtilis subsp. subtilis str. 168 fadN]; (R,R)-butanediol dehydrogenase (EC 1.1.1.4) [Homo sapiens SORD; Saccharomyces cerevisiae S288C BDH1; Bacillus subtilis subsp. subtilis str. 168 bdhA]; galactitol 2-dehydrogenase (L-tagatose-forming) (EC 1.1.1.406); glycerol dehydrogenase (EC 1.1.1.6) [Escherichia coli K-12 gldA]; alcohol dehydrogenase [NAD(P)+] (EC 1.1.1.71) [Homo sapiens CBR1; Mus musculus Cbr1]; octanol dehydrogenase (EC 1.1.1.73); (S,S)-butanediol dehydrogenase (EC 1.1.1.76); isopropanol dehydrogenase (NADP+) (EC 1.1.1.80); (R)-specific secondary alcohol dehydrogenase (NADH) (EC 1.1.1.B4);  (EC 1.1.1.M22)
   note: natural substrates
   ids: MetaCyc RXN-17571; SABIO-RK 7922; BRENDA BS186841
5. hydroxymethylene acetate = acetate + formaldehyde + H+
   enzyme: no enzyme assigned
   note: natural substrates
   ids: MetaCyc RXN-17579
Gene names in square brackets are Swiss-Prot proteins with that EC number.